# protein scribble
KEGG ortholog K16175
Symbol: SCRIB

[Pathways]
  Hippo signaling pathway (map04390)
  Hippo signaling pathway - fly (map04391)
  Tight junction (map04530)
  Human papillomavirus infection (map05165)
  Viral carcinogenesis (map05203)

[Genes in model organisms]
  Homo sapiens (human): SCRIB
  Mus musculus (house mouse): Scrib
  Drosophila melanogaster (fruit fly): scrib
  Rattus norvegicus (rat): Scrib
  Danio rerio (zebrafish): scrib

[References]
  Dow LE et al. hScrib is a functional homologue of the Drosophila tumour suppressor Scribble. Oncogene 22:9225-30 (2003) doi:10.1038/sj.onc.1207154
  Petit MM et al. The tumor suppressor Scrib interacts with the zyxin-related protein LPP, which shuttles between cell adhesion sites and the nucleus. BMC Cell Biol 6:1 (2005) doi:10.1186/1471-2121-6-1
